Molybdenum Cofactor Biosynthesis

ModelSEED biochemistry holds 13 reactions in this class.

Broader classes: Cofactor, Prosthetic Group, Electron Carrier, and Vitamin Biosynthesis

Pathways whose reactions all fall in this class (1):
- L-alanine biosynthesis III (2 reactions)
Reactions placed directly in the class:
GTP 8,9-lyase (cyclic pyranopterin monophosphate-forming) (rxn16231): H2O + GTP <=> PPi + Precursor Z. EC 4.1.99.18
thiocarboxylated molybdopterin synthase:cyclic pyranopterin monophosphate sulfurtransferase (rxn24830): H2O + Precursor Z + 2 Thiocarboxylated-MPT-synthases <=> Molybdopterin + 2 MPT-Synthases. EC 2.8.1.12
ATP:molybdopterin adenylyltransferase (rxn16574): ATP + H+ + Molybdopterin <=> PPi + Adenylated molybdopterin. EC 2.7.7.75; dG'0 -2.1 +/- 1.8 kcal/mol (dGPredictor)
adenylyl-molybdopterin:molybdate molybdate transferase (AMP-forming) (rxn16583): H+ + Molybdate + Adenylated molybdopterin => H2O + AMP + Molybdoenzyme molybdenum cofactor. EC 2.10.1.1
unnamed reaction (rxn45425): S-Adenosyl-L-methionine + GTP + Donor-H2 <=> L-Methionine + H+ + 5'-Deoxyadenosine + Acceptor + (8S)-3',8-cyclo-7,8-dihydroguanosine 5'-triphosphate. EC 4.1.99.22
unnamed reaction (rxn45996): H2O + (8S)-3',8-cyclo-7,8-dihydroguanosine 5'-triphosphate <=> PPi + Precursor Z. EC 4.6.1.17
unnamed reaction (rxn41896): H2O + Precursor Z + 2 Thiocarboxylated-MPT-synthases <=> 4 H+ + Molybdopterin + 2 Thi-S. EC 2.8.1.12
unnamed reaction (rxn44628): ATP + H+ + Thi-S <=> PPi + Carboxyadenylated-MPT-synthases. EC 2.7.7.80
adenylyltransferase and sulfurtransferase MOCS3 (rxn22934): H+ + Carboxyadenylated-MPT-synthases + Persulfurated-L-cysteine-desulfurases <=> AMP + L-Cysteine-Desulfurases + Thiocarboxylated-MPT-synthases. EC 2.8.1.11
adenylyltransferase and sulfurtransferase MOCS3 (rxn21729): ATP + MPT-Synthases <=> PPi + Carboxyadenylated-MPT-synthases. EC 2.7.7.80
unnamed reaction (rxn47008): C15812 + Carboxyadenylated-MPT-synthases + Donor-H2 <=> AMP + H+ + Acceptor + L-Cysteine-Desulfurases + Thiocarboxylated-MPT-synthases. EC 2.8.1.11